An enzyme

Reaction:
- festuclavine + NAD+ = 6,8-dimethyl-6,7-didehydroergoline + NADH + H+

Reactions in KEGG:
- Festuclavine + NAD+ <=> 6,8-Dimethyl-6,7-didehydroergoline + NADH + H+ (R10163)

Substrates:
- festuclavine; NAD+

Products:
- 6,8-dimethyl-6,7-didehydroergoline; NADH; H+

Pathways:
- Indole alkaloid biosynthesis (map00901)
- Metabolic pathways (map01100)
- Biosynthesis of secondary metabolites (map01110)

This enzyme is festuclavine dehydrogenase.
EC 1.5.1.44
Class: Oxidoreductases > Acting on the CH-NH group of donors > With NAD+ or NADP+ as acceptor
Systematic name: festuclavine:NAD+ oxidoreductase
Also called: FgaFS; festuclavine synthase

Comment:
- The enzyme participates in the biosynthesis of fumigaclavine C, an ergot alkaloid produced by some fungi of the Trichocomaceae family. The reaction proceeds in vivo in the opposite direction to the one shown here.

Orthologs:
- festuclavine dehydrogenase (FGAFS, K19183)

History:
- EC 1.5.1.44 created 2012

References:
- Wallwey C et al. Ergot alkaloid biosynthesis in Aspergillus fumigatus: Conversion of chanoclavine-I aldehyde to festuclavine by the festuclavine synthase FgaFS in the presence of the old yellow enzyme FgaOx3. Org Biomol Chem 8:3500-8 (2010) PMID:20526482
